A biosynthetic gene cluster
Organism: Elsinoe fawcettii (NCBI taxon 40997)
Biosynthetic class: PKS
Locus: EU086466.1
Annotation: completeness unknown, quality questionable, entry retired (Duplicate of BGC0001259).

References: PMID 18957608

This cluster makes elsinochrome B, elsinochrome C (MIBiG BGC0001272).

Compounds
- elsinochrome B: C30H26O10, 546.1526 Da; SMILES CC(C1C(C2=C(C(=C3C(=O)C=C(C4=C5C(=CC(=O)C6=C(C(=C1C(=C56)C2=C43)OC)O)OC)OC)O)OC)C(=O)C)O; database ids pubchem:495865
- elsinochrome C: C30H28O10, 548.1682 Da; SMILES CC(C1C(C2=C(C(=C3C(=O)C=C(C4=C5C(=CC(=O)C6=C(C(=C1C(=C56)C2=C43)OC)O)OC)OC)O)OC)C(C)O)O; database ids pubchem:495866

See also: BGC0001259